Reaction: CO2 (MNXM13) + NADP(+) (MNXM5) + (R)-3-Hydroxyoctadecanoyl-[acyl-carrier protein] (MNXM735180) + acyl carrier protein = palmitoyl-[acyl-carrier protein] (MNXM728536) + carboxyacetyl-[acyl-carrier protein] (MNXM731937) + NADPH (MNXM738702)
Not balanced or not checked.
Compounds:
- CO2 (MNXM13; chebi:16526), CO2, charge 0, SMILES O=C=O
- NADP(+) (MNXM5; chebi:58349), C21H25N7O17P3, charge -3, SMILES NC(=O)C1=CC=C[N+]([C@@H]2O[C@H](COP(=O)([O-])OP(=O)([O-])OC[C@H]3O[C@@H](N4C=NC5=C4N=CN=C5N)[C@H](OP(=O)([O-])[O-])[C@@H]3O)[C@@H](O)[C@H]2O)=C1
- (R)-3-Hydroxyoctadecanoyl-[acyl-carrier protein] (MNXM735180; biggM:3hoctaACP), C29H55N2O9PS*, charge -1, SMILES [*]OP(=O)([O-])OCC(C)(C)C(O)C(=O)NCCC(=O)NCCSC(=O)CC(O)CCCCCCCCCCCCCCC
- acyl carrier protein (named as in the source reaction)
- palmitoyl-[acyl-carrier protein] (MNXM728536; chebi:5697), C16H31OS*, charge 0, SMILES [*]SC(=O)CCCCCCCCCCCCCCC
- carboxyacetyl-[acyl-carrier protein] (MNXM731937; chebi:17330), C3H3O3S*, charge 0, SMILES [*]SC(=O)CC(=O)O
- NADPH (MNXM738702; chebi:57783), C21H26N7O17P3, charge -4, SMILES NC(=O)C1=CN([C@@H]2O[C@H](COP(=O)([O-])OP(=O)([O-])OC[C@H]3O[C@@H](N4C=NC5=C4N=CN=C5N)[C@H](OP(=O)([O-])[O-])[C@@H]3O)[C@@H](O)[C@H]2O)C=CC1

The same reaction in each source database:
- BiGG: (R)-3-Hydroxyoctadecanoyl-[acyl-carrier protein] + Acyl carrier protein + CO2 CO2 + Nicotinamide adenine dinucleotide phosphate = 2 H+ + Malonyl-[acyl-carrier protein] + Nicotinamide adenine dinucleotide phosphate - reduced + Palmitoyl-ACP (n-C16:0ACP)

Names: 3-hydroxy-octadecanoyl-ACP synthesis

Source identifiers: BiGG KAS_HP2
MetaNetX MNXR100927
